GPR40 role in insulin secretion
Organism: Homo sapiens. WikiPathways WP3958.
Classified as: type B pancreatic cell; insulin secretion pathway; signaling pathway; G protein mediated signaling pathway

G-protein-coupled receptor GPR40 (also known as Free fatty acid receptor 1, FFAR1) is a seven trans-membrane domain receptor which is predominantly expressed in pancreatic beta cells. It plays an essential role in fatty acid amplification of glucose-induced insulin secretion. GPR40 agonists are in second phase of preclinical trials for treatment of diabetes because of their role in improved glucose control. 
 
Binding of free fatty acids to GPR40 initiates a downstream signaling cascade which involves activation of a transducer protein, guanine nucleotide-binding protein subunit alpha-11 (GNA11). Next, phospholipase C (PLC) hormone is activated.  This hydrolyzes membrane phospholipids such as phosphatidylinositol-4-5-biphosphate into second messenger molecules inositol-1-4-5-triphosphate (IP3) and diacylglycerol (DAG). 

IP3 initiates calcium efflux from endoplasmic reticulum and increase intracellular calcium concentration.  Increased intracellular calcium concentration is involved in activating the insulin exocytosis machinery. DAG on the other hand activates PKD1. PKD1 initiates F-actin remodeling and supports the second phase of insulin exocytosis.

How the pathway is wired:
- (GNA11, GPR40 (FFAR1)) leads to (PLCH1, PLCD3, PLCG2 (LOC105369213), PLCD1, PLCZ1, PLCB1 (LOC105372522), PLCE1, PLCL1, PLCB2, PLCB3, PLCG1) (PMID 24051395, 23631851)
- (PLCH1, PLCD3, PLCG2 (LOC105369213), PLCD1, PLCZ1, PLCB1 (LOC105372522), PLCE1, PLCL1, PLCB2, PLCB3, PLCG1) leads to DAG (PMID 24051395, 23631851)
- (PLCH1, PLCD3, PLCG2 (LOC105369213), PLCD1, PLCZ1, PLCB1 (LOC105372522), PLCE1, PLCL1, PLCB2, PLCB3, PLCG1) leads to Inositol 3-phosphate (PMID 24051395, 23631851)
- DAG leads to PKD1 (PMID 24051395, 23631851)
- PKD1 leads to Unknown target genes (PMID 24051395, 23631851)
- Unknown target genes leads to F-actin remodeling enables insulin exocytosis (PMID 24051395, 23631851)
- Inositol 3-phosphate leads to IP3R (ITPR3) [endoplasmic reticulum] (PMID 24051395, 23631851)
- IP3R (ITPR3) [endoplasmic reticulum] leads to Ca²⁺ [endoplasmic reticulum] (PMID 24051395, 23631851)
- Ca²⁺ [endoplasmic reticulum] leads to Insulin exocytosis (PMID 24051395, 23631851)

Members (15): PLCH1, PLCD3, LOC105369213, PKD1, ITPR3, PLCD1, PLCZ1, LOC105372522, GNA11, PLCE1, PLCL1, PLCB2, PLCB3, FFAR1, PLCG1

Compounds: Inositol 3-phosphate (CHEBI:16595), DAG (CHEBI:18035), Ca²⁺ (CHEBI:29108)

Diagram labels: Pancreatic beta cell; Phospholipase C; Insulin containing vesicle; F-actin filaments; Endoplasmic reticulum
References:
- Poitout V et al. (2013) Modulating GPR40: therapeutic promise and potential in diabetes . PMID 24051395
- Mancini AD et al. (2013) The fatty acid receptor FFA1/GPR40 a decade later: how much do we know? Mancini AD1, Poitout V. . PMID 23631851